Organism: Halalkalibacterium halodurans (strain ATCC BAA-125 / DSM 18197 / FERM 7344 / JCM 9153 / C-125) (Bacillus halodurans)

Sub-pathway: L-ectoine from L-aspartate 4-semialdehyde
Step 1 of 3: Diaminobutyrate--2-oxoglutarate transaminase, gene ectB (BH0919), UniProt Q9KED4, EC 2.6.1.76
  L-2,4-diaminobutanoate + 2-oxoglutarate = L-aspartate 4-semialdehyde + L-glutamate [RHEA:11160]
  Cofactors: pyridoxal 5'-phosphate
  Function: Catalyzes reversively the conversion of L-aspartate beta-semialdehyde (ASA) to L-2,4-diaminobutyrate (DABA) by transamination with L-glutamate.
Step 2 of 3: L-2,4-diaminobutyric acid acetyltransferase, gene ectA (BH0920), UniProt Q9KED3, EC 2.3.1.178
  L-2,4-diaminobutanoate + acetyl-CoA = (2S)-4-acetamido-2-aminobutanoate + CoA + H(+) [RHEA:16901]
Step 3 of 3: L-ectoine synthase, gene ectC (BH0918), UniProt Q9KED5, EC 4.2.1.108
  (2S)-4-acetamido-2-aminobutanoate = L-ectoine + H2O [RHEA:17281]
  Evidence for the pathway: by sequence model

Pathway: ectoine biosynthesis (amine and polyamine biosynthesis) in Halalkalibacterium halodurans (strain ATCC BAA-125 / DSM 18197 / FERM 7344 / JCM 9153 / C-125) (Bacillus halodurans).
